Reaction: (25R)-3alpha,7alpha,12alpha-trihydroxy-5beta-cholestan-26-oyl-CoA + Acceptor + H2O = (24R,25R)-3alpha,7alpha,12alpha,24-tetrahydroxy-5beta-cholestan-26-oyl-CoA + a reduced two electron carrier
Not balanced or not checked.
Compounds:
- (25R)-3alpha,7alpha,12alpha-trihydroxy-5beta-cholestan-26-oyl-CoA (MNXM1103601; chebi:58677), C48H76N7O20P3S, charge -4, SMILES C[C@H](CCC[C@@H](C)[C@H]1CC[C@H]2[C@@H]3[C@H](O)C[C@@H]4C[C@H](O)CC[C@]4(C)[C@H]3C[C@H](O)[C@]12C)C(=O)SCCNC(=O)CCNC(=O)[C@H](O)C(C)(C)COP(=O)([O-])OP(=O)([O-])OC[C@H]1O[C@@H](N2C=NC3=C2N=CN=C3N)[C@H](O)[C@@H]1OP(=O)([O-])[O-]
- Acceptor (MNXM8975; keggC:C00028)
- H2O (WATER; mnx:WATER), H2O, charge 0, SMILES [H]O[H]
- (24R,25R)-3alpha,7alpha,12alpha,24-tetrahydroxy-5beta-cholestan-26-oyl-CoA (MNXM1106013; chebi:59807), C48H76N7O21P3S, charge -4, SMILES C[C@H](CC[C@@H](O)[C@@H](C)C(=O)SCCNC(=O)CCNC(=O)[C@H](O)C(C)(C)COP(=O)([O-])OP(=O)([O-])OC[C@H]1O[C@@H](N2C=NC3=C2N=CN=C3N)[C@H](O)[C@@H]1OP(=O)([O-])[O-])[C@H]1CC[C@H]2[C@@H]3[C@H](O)C[C@@H]4C[C@H](O)CC[C@]4(C)[C@H]3C[C@H](O)[C@]12C
- a reduced two electron carrier (MNXM36; metacycM:Donor-H2), H4*, charge 0, SMILES [H][*]([H])([H])[H]

The same reaction in each source database:
- MetaCyc: (25R)-3alpha,7alpha,12alpha-trihydroxy-5beta-cholestanoyl-CoA + H2O + an oxidized electron carrier = (24R,25R)-3alpha,7alpha,12alpha,24-tetrahydroxy-5beta-cholestanoyl CoA + a reduced two electron carrier
- ModelSEED: H2O + (25R)-3alpha,7alpha,12alpha-Trihydroxy-5beta-cholestan-26-oyl-CoA + Acceptor = (24R)-hydroxy,(25R)-trihydroxycholestanoyl-CoA + Donor-H2

Names: trihydroxycoprostanoyl-CoA oxidase; (25R)-3alpha,7alpha,12alpha-trihydroxy-5beta-cholestan-26-oyl-CoA:acceptor 24-oxidoreductase (24R-hydroxylating); 1.17.99.3-RXN.c; 3alpha,7alpha,12alpha-trihydroxy-5beta-cholestan-26-oate 24-hydroxylase; 3alpha,7alpha,12alpha-trihydroxy-5beta-cholestanoyl-CoA 24-hydroxylase; 3alpha,7alpha,12alpha-trihydroxy-5beta-cholestanoyl-CoA oxidase; THC-CoA oxidase; THCA-CoA oxidase
EC numbers: 1.17.99.3 (3alpha,7alpha,12alpha-trihydroxy-5beta-cholestanoyl-CoA 24-hydroxylase)
Source identifiers: MetaCyc 1.17.99.3-RXN, ModelSEED rxn17195
MetaNetX MNXR114954
